Organism: Homo sapiens
Source: ICELLNET, functional category of intercellular communication
Parent category: ligand

Members (6):
HLA-A, HLA-B, HLA-C, HLA-F, HLA-G, TAFA2

Category: checkpoint kir